Pathway figure: The basal ganglia-thalamocortical loops involved in motor control
Paper: Motor Cortical Plasticity in Parkinson’s Disease. Kaviraja Udupa, et al. Front Neurol. 2013;4:128. PMC3761292, F2
Possible Homo sapiens genes, matched automatically to the figure's text: GYPE, EEF1A2, GPI

Caption: (A) The basal ganglia-thalamocortical loops involved in motor control. The internal globus pallidus (GPi) is the main output nucleus of the basal ganglia and it has inhibitory projection to the thalamus. The direct pathway projects from the striatum to the GPi. Inhibition of the GPi facilitates movement by increasing thalamocortical projections. On the other hand, the indirect pathway through the external globus pallidus (GPe), subthalamic nucleus (STN), GPi, and thalamus inhibits the excitatory thalamocortical output. The hyperdirect pathway through cortico-subthalamic nucleus projection is considered to suppress motor programs through facilitation of the GPi. (B) Schematic diagram showing the center facilitation surround inhibition model. The direct pathway shown in the center facilitates the movement whereas the indirect pathway in periphery of the projection inhibits the competing motor patterns for the specific movement. STN modulates the cortex through both the hyperdirect and the indirect pathways.
